UCK1
Type: protein
Organism: Homo sapiens
Identifier: Q9HA47
Protein name: Uridine-cytidine kinase 1

Curated causal relations that act on it:
1. USP28 (Ubiquitin carboxyl-terminal hydrolase 28) stabilizes UCK1 by deubiquitination at Lys81 (EQKAKALkGQYNFDH).
  Evidence (PMID 31938050): We demonstrated that the ubiquitin E3 ligase KLHL2 interacted with UCK1 and mediated its polyubiquitination at the K81 residue and degradation. We showed that deubiquitinase USP28 antagonized KLHL2-mediated polyubiquitylation of UCK1.
2. ATM (Serine-protein kinase ATM) destabilizes UCK1 by phosphorylation.
  Evidence (PMID 31938050): ATM also phosphorylates UCK1 at S145, significantly enhancing the KLHL2-UCK1 complex formation We demonstrated that the ubiquitin E3 ligase KLHL2 interacted with UCK1 and mediated its polyubiquitination at the K81 residue and degradation.
3. KLHL2 (Kelch-like protein 2) destabilizes UCK1 by ubiquitination at Lys81 (EQKAKALkGQYNFDH).
  Evidence (PMID 31938050): We demonstrated that the ubiquitin E3 ligase KLHL2 interacted with UCK1 and mediated its polyubiquitination at the K81 residue and degradation. We showed that deubiquitinase USP28 antagonized KLHL2-mediated polyubiquitylation of UCK1.